Pathway figure: Lactate released by inflammatory bone marrow neutrophils induces their mobilization via endothelial GPR81 signaling
Paper: Lactate released by inflammatory bone marrow neutrophils induces their mobilization via endothelial GPR81 signaling. Eman Khatib-Massalha, et al. Nat Commun. 2020;11:3547. PMC7363928, F8
Text mining of the figure suggests these Homo sapiens genes: TLR4, CDH5, LDHA, CXCR2, CXCL1
Text mining of the figure suggests these Mus musculus genes: Tlr4, Hif1a, Cdh5, Ldha, Cxcr2, Cxcl1

Caption: Our model suggests that enhanced lactate-produced by BM neutrophils during bacterial infection induces neutrophil mobilization by modulating metabolic signaling in BM endothelial cells. LPS binds TLR4 expressed on neutrophils that directly activates NADPH oxidase (NOX) and enhances glucose uptake via a glucose transporter 1a. Glucose in turn, is converted to pyruvate by the glycolysis pathway 1b. NOX activity leads to ROS production (2) which elevates HIF-1α expression. HIF-1α in turn, induces downstream expression of LDHA that converts pyruvate to lactate 3a. HIF-1α also up-regulates the lactate transporter MCT4 3b to allow lactate release (4). Under steady-state conditions, surface VE–cadherin on endothelial cells (ECs) is highly expressed, which maintains the endothelial barrier integrity with low permeability (a). During inflammation (b), lactate released from BM neutrophils binds to GPR81 on sinusoidal BM endothelial cells 5a, activates Gi protein and thereby reduces cAMP/Epac1 activity 5b. Consequently, lactate via GPR81 signaling decreases surface VE–cadherin expression (5c), leading to higher BM vascular permeability (6). In addition, lactate elevates CXCL1 and G-CSF levels (produced by different cells including ECs,) also in a GPR81-independent manner 7a with more moderate increases in CXCL2 levels in WT mice (most probably produced by BM neutrophils). Lactate-induced elevation of CXCL1, CXCL2, and G-CSF downregulates surface CXCR2 expression on PB neutrophils 7b facilitating neutrophil mobilization (8). Taken together, LPS-induced lactate promotes rapid neutrophil mobilization from the BM to the blood (8) preferentially via BM GPR81/VE–cadherin-dependent (5–6) and also by GPR81-independent (7) pathways.
